MNXR155497: Diacylglycerol acylhydrolase (20:5(5Z,8Z,11Z,14Z,17Z)/16:0)

Reaction: hexadecanoate + 1-acylglycerol (20:5(5Z,8Z,11Z,14Z,17Z)) = 1,2-Diacyl-sn-glycerol(20:5(5Z,8Z,11Z,14Z,17Z)/16:0) + H2O
Not balanced or not checked.

The same reaction in each source database:
- BiGG DAGAH_EPA_PALM_c (Diacylglycerol acylhydrolase (20:5(5Z,8Z,11Z,14Z,17Z)/16:0)): H+ + Hexadecanoate (n-C16:0) + 1-acylglycerol (20:5(5Z,8Z,11Z,14Z,17Z)) = H2O H2O + 1,2-Diacyl-sn-glycerol(20:5(5Z,8Z,11Z,14Z,17Z)/16:0)
